Enriched canonical pathway of IFN transcriptomic pathway identified by IPA, showing gene expression and predicted relationships between molecules differentially regulated by 311 nm UVB 18 h after irradiation
Therapeutic wavelengths of ultraviolet B radiation activate apoptotic, circadian rhythm, redox signalling and key canonical pathways in psoriatic epidermis. Rachel Addison, et al. Redox Biol. 2021 May;41:101924. PMC8050411, F6

Enriched canonical pathway of IFN transcriptomic pathway identified by IPA, showing gene expression and predicted relationships between molecules differentially regulated by 311 nm UVB 18 h after irradiation. 311 nm UVB DEG expression and molecular relationships between 311 nm UVB DEGs predicted by using IPA molecular activity predictor using our transcriptomic data of 795 (18 h) DEGs. Transcriptomic data associated with apoptosis was applied to the IFN signalling pathway to identify any interconnectivity between IFN signalling and apoptosis. Blue lines between DEGs represent predicted inhibition between genes and orange represent predicted activation between DEGs based on our transcriptomic data. Red symbols denote increased gene expression. Each symbol shape represents a different molecule type. (For interpretation of the references to colour in this figure legend, the reader is referred to the Web version of this article.)

Possible Homo sapiens genes, matched automatically to the figure's text: IFNG, IRF9, BAX, PSMB8, IRF1, IFIT3, OAS1, IFITM2, MX1
